Pathway figure: Schematic representation of the sterol biosynthesis pathway in plants
Paper: Lipid Signaling in Plants. Cloning and Expression Analysis of the Obtusifoliol 14α-Demethylase from Solanum chacoense Bitt., a Pollination- and Fertilization-Induced Gene with Both Obtusifoliol and Lanosterol Demethylase Activity. Martin O'Brien, et al. Plant Physiol. 2005 Oct;139(2):734-749. PMC1255992, F1

Caption: Schematic representation of the sterol biosynthesis pathway in plants. Only the upper part of the pathway from the first cyclic precursor, cycloartenol, to the first branch point represented by 24-methylenelophenol is presented. Sterol molecules are labeled with their common names (see sterol nomenclature in “Materials and Methods”). Enzymes involved in the biosynthetic pathway are mentioned, and the corresponding genes identified by mutants, when characterized, are shown in italics underneath. The sterol C14-demethylation step is boxed.
